MNXR134584: N,N,N-trimethylamine,NADPH:oxygen oxidoreductase (N-oxide-forming)

Reaction: trimethylamine (MNXM1094294) + NADH (MNXM10) + O2 (MNXM735438) = trimethylamine N-oxide (MNXM736072) + NAD(+) (MNXM8) + H2O (WATER)
Mass and charge balanced.
Compounds:
- trimethylamine (MNXM1094294; chebi:58389), C3H10N, charge 1, SMILES C[NH+](C)C
- NADH (MNXM10; chebi:57945), C21H27N7O14P2, charge -2, SMILES NC(=O)C1=CN([C@@H]2O[C@H](COP(=O)([O-])OP(=O)([O-])OC[C@H]3O[C@@H](N4C=NC5=C4N=CN=C5N)[C@H](O)[C@@H]3O)[C@@H](O)[C@H]2O)C=CC1
- O2 (MNXM735438; chebi:15379), O2, charge 0, SMILES O=O
- trimethylamine N-oxide (MNXM736072; chebi:15724), C3H9NO, charge 0, SMILES C[N+](C)(C)[O-]
- NAD(+) (MNXM8; chebi:57540), C21H26N7O14P2, charge -1, SMILES NC(=O)C1=CC=C[N+]([C@@H]2O[C@H](COP(=O)([O-])OP(=O)([O-])OC[C@H]3O[C@@H](N4C=NC5=C4N=CN=C5N)[C@H](O)[C@@H]3O)[C@@H](O)[C@H]2O)=C1
- H2O (WATER; mnx:WATER), H2O, charge 0, SMILES [H]O[H]
EC numbers: 1.14.13.148 (trimethylamine monooxygenase); 1.14.13.8 (flavin-containing monooxygenase)

The same reaction in each source database:
- ModelSEED rxn03899 (N,N,N-trimethylamine,NADPH:oxygen oxidoreductase (N-oxide-forming); R05623; trimethylamine monooxygenase): NADH + O2 + (CH3)3N = H2O + NAD + (CH3)3NO
- VMH TMAOOR: O2 + Nicotinamide adenine dinucleotide - reduced + trimethylamine => Water + Nicotinamide adenine dinucleotide + Trimethylamine N-oxide
